iAPECO1_1312: Exchange
Organism: Escherichia coli APEC O1
3 reactions and 3 genes.

reaction | equation | compartment | EC | gene rule | PMID
SLCYSS: O-acetyl-L-serine sulfhydrylase | O-Acetyl-L-serine + Thiosulfate => Acetate + S-Sulfo-L-cysteine | cytosol | 2.5.1.47 | APECO1_RS13625 | -
GTHPi_copy2: Glutathione peridoxase | 2 Reduced glutathione + Hydrogen peroxide => Oxidized glutathione + 2 H2O | cytosol | 1.11.1.9 | APECO1_RS09180 | -
AGMPTRCtpp: Agmatine/putrescine antiporter (periplasm) | Agmatine [periplasm] + Putrescine [cytosol] <=> Agmatine [cytosol] + Putrescine [periplasm] | several | - | APECO1_RS02775 | -